Events in order:
1. Molecular initiating event: Decreased, ALDH1A (RALDH) enzyme activity [molecular level]
2. Key event: Decreased, all-trans retinoic acid (atRA) concentration [tissue level]
3. Key event: Disruption, Progenitor cells of second heart field [cellular level]
4. Key event: Neural crest cell migration, reduced [cellular level]
5. Adverse outcome: transposition of the great arteries [organ level]

Causal links:
- Decreased, ALDH1A (RALDH) enzyme activity leads to Decreased, all-trans retinoic acid (atRA) concentration (adjacent, evidence high, quantitative understanding moderate)
- Decreased, all-trans retinoic acid (atRA) concentration leads to Disruption, Progenitor cells of second heart field (adjacent, evidence high, quantitative understanding low)
- Disruption, Progenitor cells of second heart field leads to Neural crest cell migration, reduced (adjacent, evidence moderate, quantitative understanding low)
- Neural crest cell migration, reduced leads to transposition of the great arteries (adjacent, evidence high, quantitative understanding low)

Prototypical stressors: 4-diethylaminobenzaldehyde (DEAB); Disulfiram (CAS 97-77-8); WIN18466; nitrofen (CAS 1836-75-5); Ethanol (CAS 64-17-5); All-trans retionic acid; Bisdiamine; Vitamin A; BMS-89453

Taxa (evidence): chicken (high), mouse (high), Vertebrates (moderate)
Life stages: Fetal (high)
Sex: Mixed (high)

Name: Inhibition of RALDH2 causes reduced all-trans retinoic acid levels, leading to transposition of the great arteries
Adverse outcome pathway 436, AOP-Wiki. Short name: RALDH2 and cardiovascular developmental defects

Abstract:
The aim was to describe a linear AOP of the relationship between inhibition of retinaldehyde dehydrogenase (RALDH), an all-trans retinoic acid (ATRA) synthesizing enzyme, and the subsequent disturbance of ATRA levels that can influence impaired positioning of the great arteries as the adverse outcome (AO) during cardiovascular development. The selected molecular initiating event (MIE) is inhibition of RALDH. This MIE was selected based on robust available literature. Intermediate key events (KE) are decreased ATRA concentration, disruption of progenitor cells of the second heart field (SHF), and reduced neural crest cell (NCC) migration. Evidence for this AOP is mainly generated in chick and mouse ablation or gene mutation studies. Human evidence is limited, but comparable mechanisms between vertebrates have been reported, thereby establishing relevance due to similarities in cardiovascular development. Impaired great artery positioning is related to reduced cardiovascular function that can result in fetal/embryonic preterm deaths or require surgical intervention to correct defects in newborns. Various factors can influence the formation of the cardiovascular system and the interplay between the pharyngeal endoderm, the splanchnic mesoderm (second heart field) and the neural crest is of importance for proper development. This AOP describes the influence of the secondary heart field (SHF) on cardiac neural crest cell migration and functioning, which in turn is essential for development of the great arteries.

Background:
Vertebrate embryo-fetal cardiovascular development involves multiple steps. The importance of all-trans retinoic acid (ATRA) in this process is well documented and has been the subject of multiple review papers (Brade et al., 2018; Duong & Waxman, 2021; Nakajima, 2019; Perl & Waxman, 2019; Stefanovic & Zaffran, 2017; S. Wang & Moise, 2019).
Cardiac progenitors
During early gastrulation at E6.5 in mice, the first cardiac progenitors are formed around the primitive streak and migrate anterior laterally to form the cardiac crescent to become the first heart field (FHF) at E7-7.5 (Stefanovic & Zaffran, 2017). An evolutionary approach to cardiac development related to the vertebrate heart was reviewed by Pérez-Pomares et al. in 2009 (Pérez-Pomares et al., 2009).
To make the cardiac crescent and primary heart tube, weak or no ATRA signaling is sufficient (Nakajima, 2019). At this stage of cardiogenesis, ATRA controls the cardiac progenitor pool size (Keegan et al., 2005; S. Wang & Moise, 2019). This early requirement of ATRA is conserved across species and restricts ventricular and atrial specification within the cardiac progenitor pool (Duong & Waxman, 2021). Before the primitive heart tube is formed, ATRA signaling is symmetrical (Nakajima, 2019).
Tube formation and anterior/posterior heart segments before looping
The heart tube is derived from the FHF at E8 in mice or after three weeks in human development (Brade et al., 2018). As the cardiac crescent folds, it will form the primitive heart tube and consequently fusion and systemic circulation can emerge (S. Wang & Moise, 2019). The FHF mainly will give rise to the left ventricle. The linear heart tube expands by cell proliferation and recruitment of additional cells that contribute to the arterial and venous poles of the heart tube and are derived from the second heart field (SHF) (Brade et al., 2018). The SHF mainly contributes to the outflow tract (OFT), the right ventricle, and part of the atria (Brade et al., 2018).
The posterior mesoderm and cardiac precursors produce ATRA, which at this stage is patterned in a caudo-rostral gradient determining the inflow-outflow poles of the heart tube (S. Wang & Moise, 2019).
Specification Second Heart Field
The SHF is specified by ISL1 (Islet-1, transcription factor and SHF specifier) positive cells and contributes to the sub-pulmonary myocardium (S. Wang & Moise, 2019).
Higher levels of ATRA promote posterior precursors of the FHF and SHF committing to the inflow tract (Hochgreb et al., 2003; Niederreither et al., 2001; Ryckebusch et al., 2008a; Sirbu et al., 2008; S. Wang & Moise, 2019). Subsequently, ATRA restricts SHF boundaries and stimulates a SHF sublineage giving rise to the outflow tract (OFT) (P. Li et al., 2010; Ma et al., 2016; Nakajima, 2019; S. Wang & Moise, 2019).
Heart tube looping / outflow tract development
As the heart tube grows, looping will occur at E9 in mice (S. Wang & Moise, 2019). During this process the straight heart tube will be remodeled by forming a coiling loop to eventually form a multichambered heart.
ATRA receptors (RARs) have been shown to be essential for cardiac looping, left-right patterning, and inflow tract development (Perl & Waxman, 2019). For proper OFT development in mice, Hox genes are necessary which are responsive to ATRA (Perl & Waxman, 2019).
Chamber formation
Chamber septation emerges at E10 in mice (S. Wang & Moise, 2019). Interaction of cardiomyocytes with epicardial, endocardial and cardiac neural crest cells (Brade et al., 2018).
ATRA is needed for the posterior heart segment to become the primitive atrium and sinus venosus (Nakajima, 2019). At later stages, ATRA stimulates growth and maturation of the ventriculi (Nakajima, 2019).
Proepicardium / Coronary vessel development
The proepicardial cells are formed between E9.5 and E11.5 in mice, migrate from a location near the sinus venosus to cover the primitive heart tube, and will form the epicardium which is the outer layer of the heart (Brade et al., 2018; S. Wang & Moise, 2019).
Mesenchymal subepicardial cells and epicardial derived cells will merge and differentiate to the coronary plexus around E11.5 in mice and subsequently coronary vessels form around the ventricle until E13.5 (Brade et al., 2018).
Several lines of evidence indicate that precision in ATRA levels and timing is important in coronary vasculature development and are reviewed by Wang and Moise (S. Wang & Moise, 2019). Coronary vasculature defects resulting from perturbed ATRA homeostasis usually concurs with myocardial expansion, vasculature development and fetal erythropoiesis (S. Wang & Moise, 2019).
myocardial expansion (ventricular wall expansion)
The FHF contributes primarily to the myocardium (S. Wang & Moise, 2019). ATRA signaling in epicardial(-derived) cells stimulates a signal promoting myocardium growth (Brade et al., 2011; S. Wang & Moise, 2019). The embryonic liver is thought to contribute to myocardial expansion through erythropoietin (EPO) secretion, which is a direct target of ATRA in the liver, and in turn induces insulin growth factor 2 (IGF2) release from the epicardium (Brade et al., 2011; S. Wang & Moise, 2019). Inactivation of EPO or its receptor resulted in ventricular hypoplasia (S. Wang & Moise, 2019; Wu et al., 1999).
Cardiac neural crest orientation and positioning
Cardiac neural crest cells (cNCCs) mainly provide patterning signals that contribute to the aortic arteries, OFT/aortopulmonary development and septation, and formation of a functional myocardium (Brade et al., 2018; Stefanovic & Zaffran, 2017; S. Wang & Moise, 2019). Additionally, cNCCs contribute to the heart valves and parasympathetic innervation (Brade et al., 2018; Stefanovic & Zaffran, 2017; S. Wang & Moise, 2019). Furthermore, preotic cNCC derived precursors contribute to vascular smooth muscle cell formation and eventually to proximal coronary arteries (Stefanovic & Zaffran, 2017). ATRA influences the cNCC migration and differentiation, which contribute to the aorticopulmonary septum / OFT (el Robrini et al., 2016; Ma et al., 2016; S. Wang & Moise, 2019).

Domain of applicability:
This AOP regarding ATRA homeostasis and cardiovascular development applies to both male and female sexes. The life stage in which the processes described as KEs and KERs are applicable is during fetal development. Strongest evidence on cardiovascular development regulation used to generate this AOP is from chicken and mouse studies with also some evidence from rat and zebrafish. Evidence exists that similar mechanisms are available in vertebrate species and therefore this AOP also applies to humans, although the evidence is not as strong.

Essentiality of the key events:
The essentiality of each KE was determined by the impact of the upstream modified MIE or KE on the downstream KEs or AO. The level of support for essentiality of MIE and KEs within the overall AOP is high.
MIE: RALDH inhibition
The essentiality for the MIE is high because knockout and/or inhibition studies show perturbed ATRA concentrations (KE1), patterning defects in the second heart field (KE2), restricted contribution of neural crest cells (KE3), and various cardiovascular defects including transposition great arteries (AO).
Indirect evidence for essentiality of the MIE was identified as a large impact on the MIE (i.e. knockout studies) associated with an increased frequency of the downstream AO of the transposition of the great arteries. Evidence from stressors for RALDH related to cardiovascular developmental defects is also available. For example, WIN18446 (or bis-(dichloroacetyl)diamine) is an irreversible RALDH inhibitor (RALDH1, -2, and -3), that also can cause abnormal development of the aortic arch and outflow tract, coronary arteries, and the myocardium and also it can cause syndromes as tetralogy of Fallot in rats, mice and chick (Fujino et al., 2005; Kise et al., 2005; Kuribayashi & Roberts, 1993; Nishijima et al., 2000; Okamoto et al., 2004; Okishima et al., 1992; Tasaka et al., 1991; S. Wang et al., 2018).
RALDH2 is important for almost all ATRA synthesis in the heart as was shown by knockdown studies (Stefanovic & Zaffran, 2017). Mutations of the Raldh2 gene result in phenotypes characterized by prominent myocardial defects also resulting in embryonic lethality (Brade et al., 2011; el Robrini et al., 2016; Merki et al., 2005; Niederreither et al., 1999, 2001; Sorrell & Waxman, 2011; Stefanovic & Zaffran, 2017; S. Wang & Moise, 2019). Raldh2 null mice mutants that were rescued from embryo lethality showed abnormal cNCC migration (Niederreither et al., 2003). Rescued Raldh2 mouse mutant embryos also showed a disruption of the posterior limit of the SHF starting at E7.5 (Duong & Waxman, 2021; Ryckebusch et al., 2008a; Sirbu et al., 2008).
Next to RALDH, other enzymes are also involved in the formation of ATRA but also in the breakdown of ATRA.
KE1: ATRA concentration
The essentiality for the KE of disturbed ATRA levels is high as it all affects KE2, KE3 and AO.
Vertebrate embryo-fetal cardiovascular development involves multiple steps and great knowledge is available including the importance of all-trans retinoic acid (ATRA) which has been reviewed in multiple papers (Brade et al., 2018; Duong & Waxman, 2021; Nakajima, 2019; Perl & Waxman, 2019; Stefanovic & Zaffran, 2017; S. Wang & Moise, 2019). As different processes in embryodevelopment benefit from varying levels of ATRA, an ATRA gradient exists which is generated by multiple enzymes that synthesize and degrade ATRA to maintain the preferred balance (Kedishvili, 2013; Menegola et al., 2021; Tonk & Pennings, 2015). This gradient is important in SHF patterning (Nakajima, 2019).
There is also some evidence that mutants of the retinoid receptor partially revealed the mechanism of cNCC involved in cardiovascular development (Kubalak et al., 2002).
Vitamin A deficiency in embryos resulted in heart developmental defects such as septal defects, abnormalities to the inflow and outflow tract, aortic arch abnormalities and coronary malformations in quail and rat (Dersch & Zile, 1993; Heine et al., 1985; Wilson & Warkany, 1949, 1950).
KE2: SHF patterning
The essentiality is high for correct SHF patterning since different parts within the SHF are responsible for correct formation of the different anatomical positions in the developed heart as was reviewed by Nakajima in 2019 (Nakajima, 2019). Impaired development of the SHF causes cardiovascular developmental defects (Nakajima, 2019).
KE3: cNCC contribution
The contribution of cardiac neural crest cells to the development of the heart is highly essential because neural crest cell ablation studies show multiple cardiovascular developmental defects including transposed great arteries such as of the aortic arch (Plein et al., 2015).
AO: transposition great arteries
Normal cardiovascular development including normal patterning of the great arteries is essential as disruptions can lead to fetal death or teratogenic defects upon birth that hampers functioning of the newborn.

Weight of evidence:
Biological plausibility
The overall biological plausibility of the AOP was assessed as high. The role for ALDH1A2 in the synthesis of ATRA is well established as an essential component of regulating regional ATRA expression during development. The role of ATRA within cardiovascular development is highly plausible including its involvement in SHF patterning and signaling, which is important for consequent predispositioning to specific anatomical parts/occurrences in cardiovascular development.
After the initial patterning stages, the size of the cardiac progenitor pool is controlled within the anterior lateral plate mesoderm, ATRA signaling then divides the anterior and posterior SHFs (Keegan et al., 2005; S. Wang & Moise, 2019). High ATRA signaling defines the posterior boundary of the murine second heart field (Ryckebusch et al., 2008a; Sirbu et al., 2008). This is exemplified by the ATRA producing enzyme RALDH, which is expressed in posterior SHF progenitors in mice (Stefanovic et al., 2020).
The biological plausibility of the relationship between SHF signaling and cNCC contribution is moderate because the relationship between the two KEs still contain unknowns in terms of mechanistic connections. Additionally, there is an interdependent relationship between the SHF and cNCC, but also the pharyngeal endoderm plays an indispensable role in this tripartite connection (Diman et al., 2011).
There is strong biological plausibility for a link between ATRA synthesis and normal positioning of the great arteries during early development, mainly determined by mouse RALDH knouckout studies. Because of evolutionary consistencies between vertebrates (Pérez-Pomares et al., 2009), the relationship is regarded biologically plausible also in humans. No direct human evidence is available and therefore the weight of evidence is not as strong.
Empirical evidence
Dose-concordance
The quantitative understanding of dose-response relationships is limited in this AOP. 0.25-0.5 mg/ml ATRA administration specific to the anterior heart field using beads in chick embryo culture, resulted in disturbed SHF specific gene expression levels and transposition of the great arteries (Narematsu et al., 2015).
ATRA is a morphogen and the required ATRA levels are dependent on the location within the fetus for patterning and varies depending on the developmental stage (Piersma et al., 2017).
Temporal-concordance
The temporal sequence of events is strong as they are based on the biological process that are taking place. The critical period for chemical perturbations that apply to this AOP is during fetal life. The sequence in time starts with inhibition of RALDH leading to reduced ATRA synthesis. Consequently, the ATRA gradient in the SHF is disrupted resulting in an impaired pattering of the progenitors within the SHF. The progenitors within the SHF differ in signaling properties and an impaired progenitor patterning also impairs signaling to the cNCCs, which in turn fail to contribute to correct great artery development.
The relationship between the SHF and cNCC occurs at similar timepoints as they are interdependent and at the same time also communicate with the pharyngeal endoderm to be able to contribute to cardiovascular development.
Uncertainties
In mice, there is strong evidence to support the view that ATRA is important in cardiovascular development including the positioning of the great arteries. Evidence from RALDH knockout studies is also consistent. The migration and development of cNCCs not solely depends on SHF signaling. The pharyngeal endoderm also plays an important role in the maintenance and deployment of cNCCs through signaling of sonic hedgehog (Shh) (Goddeeris et al., 2007; Vincent & Buckingham, 2010). In the absence of Shh, the development of proper pharyngeal arches and OFT is affected (Vincent & Buckingham, 2010). Additionally, a possible feedback loop exists between SHF signaling to cNCCs, since ablation of cNCCs results in SHF over proliferation because of excessive Fgf8 signaling (Rochais et al., 2009). Furthermore, NCC deletion of Smad4 leads to abnormal SHF patterning and a shorter OFT. Lastly, Tbx3 loss in NCCs and pharyngeal endoderm also resulted in SHF over proliferation and a shorter OFT (Rochais et al., 2009).

Quantitative considerations:
This AOP is of qualitative understanding. Quantitative data between chemical potency and perturbations are insufficient. This relates to the mainly strong evidence of the MIE coming from gene knockout studies. Furthermore, ATRA is a morphogen and the required ATRA levels are dependent on the location within the fetus for patterning and varies depending on the developmental stage (Piersma et al., 2017).

References:
Brade, T., Kumar, S., Cunningham, T. J., Chatzi, C., Zhao, X., Cavallero, S., Li, P., Sucov, H. M., Ruiz-Lozano, P., & Duester, G. (2011). Retinoic acid stimulates myocardial expansion by induction of hepatic erythropoietin which activates epicardial Igf2. Development, 138(1), 139–148. https://doi.org/10.1242/dev.054239
Brade, T., Pane, L. S., Moretti, A., Chien, K. R., & Laugwitz, K.-L. (2018). Embryonic Heart Progenitors and Cardiogenesis. 1–18. https://doi.org/10.1101/cshperspect.a013847
Dersch, H., & Zile, M. H. (1993). Induction of normal cardiovascular development in the vitamin A-deprived quail embryo by natural retinoids. Developmental Biology, 160(2), 424–433. https://doi.org/10.1006/dbio.1993.1318
Diman, N. Y. S. G., Remacle, S., Bertrand, N., Picard, J. J., Zaffran, S., & Rezsohazy, R. (2011). A retinoic acid responsive Hoxa3 transgene expressed in embryonic pharyngeal endoderm, cardiac neural crest and a subdomain of the second heart field. PloS One, 6(11). https://doi.org/10.1371/JOURNAL.PONE.0027624
Duong, T. B., & Waxman, J. S. (2021). Patterning of vertebrate cardiac progenitor fields by retinoic acid signaling. Genesis (New York, N.Y. : 2000), e23458. https://doi.org/10.1002/dvg.23458
el Robrini, N., Etchevers, H. C., Ryckebüsch, L., Faure, E., Eudes, N., Niederreither, K., Zaffran, S., & Bertrand, N. (2016a). Cardiac outflow morphogenesis depends on effects of retinoic acid signaling on multiple cell lineages. Developmental Dynamics, 245(3), 388–401. https://doi.org/10.1002/dvdy.24357
el Robrini, N., Etchevers, H. C., Ryckebüsch, L., Faure, E., Eudes, N., Niederreither, K., Zaffran, S., & Bertrand, N. (2016b). Cardiac outflow morphogenesis depends on effects of retinoic acid signaling on multiple cell lineages. Developmental Dynamics, 245(3), 388–401. https://doi.org/10.1002/dvdy.24357
Fujino, H., Nakagawa, M., Nishijima, S., Okamoto, N., Hanato, T., Watanabe, N., Shirai, T., Kamiya, H., & Takeuchi, Y. (2005). Morphological differences in cardiovascular anomalies induced by bis-diamine between Sprague-Dawley and Wistar rats. Congenital Anomalies, 45(2), 52–58. https://doi.org/10.1111/j.1741-4520.2005.00063.x
Goddeeris, M. M., Schwartz, R., Klingensmith, J., & Meyers, E. N. (2007). Independent requirements for Hedgehog signaling by both the anterior heart field and neural crest cells for outflow tract development. Development (Cambridge, England), 134(8), 1593–1604. https://doi.org/10.1242/DEV.02824
Heine, U. I., Roberts, A. B., Munoz, E. F., Roche, N. S., & Sporn, M. B. (1985). Effects of retinoid deficiency on the development of the heart and vascular system of the quail embryo. Virchows Archiv. B, Cell Pathology Including Molecular Pathology, 50(2), 135–152. https://doi.org/10.1007/BF02889897
Hochgreb, T., Linhares, V. L., Menezes, D. C., Sampaio, A. C., Yan, C. Y. I., Cardoso, W. v., Rosenthal, N., & Xavier-Neto, J. (2003). A caudorostral wave of RALDH2 conveys anteroposterior information to the cardiac field. Development, 130(22), 5363–5374. https://doi.org/10.1242/DEV.00750
Kedishvili, N. Y. (2013). Enzymology of retinoic acid biosynthesis and degradation. Journal of Lipid Research, 54(7), 1744–1760. https://doi.org/10.1194/JLR.R037028
Keegan, B. R., Feldman, J. L., Begemann, G., Ingham, P. W., & Yelon, D. (2005). Retinoic acid signaling restricts the cardiac progenitor pool. Science (New York, N.Y.), 307(5707), 247–249. https://doi.org/10.1126/SCIENCE.1101573
Kise, K., Nakagawa, M., Okamoto, N., Hanato, T., Watanabe, N., Nishijima, S., Fujino, H., Takeuchi, Y., & Shiraishi, I. (2005). Teratogenic effects of bis-diamine on the developing cardiac conduction system. Birth Defects Research Part A - Clinical and Molecular Teratology, 73(8), 547–554. https://doi.org/10.1002/bdra.20163
Kubalak, S. W., Hutson, D. R., Scott, K. K., & Shannon, R. A. (2002). Elevated transforming growth factor β2 enhances apoptosis and contributes to abnormal outflow tract and aortic sac development in retinoic X receptor α knockout embryos. Development, 129(3), 733–746. https://doi.org/10.1242/dev.129.3.733
Kuribayashi, T., & Roberts, W. C. (1993). Tetralogy of fallot, truncus arteriosus, abnormal myocardial architecture and anomalies of the aortic arch system induced by bis-diamine in rat fetuses. Journal of the American College of Cardiology, 21(3), 768–776. https://doi.org/10.1016/0735-1097(93)90111-D
Li, P., Pashmforoush, M., & Sucov, H. M. (2010). Retinoic Acid Regulates Differentiation of the Secondary Heart Field and TGFβ-Mediated Outflow Tract Septation. Developmental Cell, 18(3), 480–485. https://doi.org/10.1016/J.DEVCEL.2009.12.019/ATTACHMENT/B413E05D-04E2-4F76-9417-72BF1FD02515/MMC1.PDF
Ma, M., Li, P., Shen, H., Estrada, K. D., Xu, J., Kumar, S. R., & Sucov, H. M. (2016). Dysregulated endocardial TGFβ signaling and mesenchymal transformation result in heart outflow tract septation failure. Developmental Biology, 409(1), 272–276. https://doi.org/10.1016/J.YDBIO.2015.09.021
Menegola, E., Veltman, C. H. J., Battistoni, M., di Renzo, F., Moretto, A., Metruccio, F., Beronius, A., Zilliacus, J., Kyriakopoulou, K., Spyropoulou, A., Machera, K., van der Ven, L. T. M., & Luijten, M. (2021). An adverse outcome pathway on the disruption of retinoic acid metabolism leading to developmental craniofacial defects. Toxicology, 458. https://doi.org/10.1016/J.TOX.2021.152843
Merki, E., Zamora, M., Raya, A., Kawakami, Y., Wang, J., Zhang, X., Burch, J., Kubalak, S. W., Kaliman, P., Belmonte, J. C. I., Chien, K. R., & Ruiz-Lozano, P. (2005). Epicardial retinoid X receptor alpha is required for myocardial growth and coronary artery formation. Proceedings of the National Academy of Sciences of the United States of America, 102(51), 18455–18460. https://doi.org/10.1073/PNAS.0504343102
Nakajima, Y. (2019). Retinoic acid signaling in heart development. Genesis, 57(7). https://doi.org/10.1002/dvg.23300
Narematsu, M., Kamimura, T., Yamagishi, T., Fukui, M., & Nakajima, Y. (2015). Impaired development of left anterior heart field by ectopic retinoic acid causes transposition of the great arteries. Journal of the American Heart Association, 4(5). https://doi.org/10.1161/JAHA.115.001889
Niederreither, K., Subbarayan, V., Dolle, P., & Chambon, P. (1999). Embryonic retinoic acid synthesis is essential for early mouse post-implantation development. Nature Genetics, 21(4), 444–448. https://doi.org/10.1038/7788
Niederreither, K., Vermot, J., le Roux, I., Schuhbaur, B., Chambon, P., & Dollé, P. (2003). The regional pattern of retinoic acid synthesis by RALDH2 is essential for the development of posterior pharyngeal arches and the enteric nervous system. Development, 130(11), 2525–2534. https://doi.org/10.1242/dev.00463
Niederreither, K., Vermot, J., Messaddeq, N., Schuhbaur, B., Chambon, P., & Dollé, P. (2001). Embryonic retinoic acid synthesis is essential for heart morphogenesis in the mouse. Development (Cambridge, England), 128(7), 1019–1031. https://doi.org/10.1242/dev.128.7.1019
Nishijima, S., Nakagawa, M., Fujino, H., Hanato, T., Okamoto, N., & Shimada, M. (2000). Teratogenic effects of bis-diamine on early embryonic rat heart: An in vitro study. Teratology, 62(2), 115–122. https://doi.org/10.1002/1096-9926(200008)62:2<115::aid-tera8>3.0.co;2-%23
Okamoto, N., Nakagawa, M., Fujino, H., Nishijima, S., Hanato, T., Narita, T., Takeuchi, Y., & Imanaka-Yoshida, K. (2004). Teratogenic Effects of Bis-diamine on the Developing Myocardium. Birth Defects Research Part A - Clinical and Molecular Teratology, 70(3), 132–141. https://doi.org/10.1002/bdra.20001
Okishima, T., Takamura, K., Matsuoka, Y., Ohdo, S., & Hayakawa, K. (1992). Cardiovascular anomalies in chick embryos produced by bis‐diamine in dimethylsulfoxide. Teratology, 45(2), 155–162. https://doi.org/10.1002/tera.1420450209
Pérez-Pomares, J. M., González-Rosa, J. M., & Muñoz-Chápuli, R. (2009). Building the vertebrate heart - An evolutionary approach to cardiac development. International Journal of Developmental Biology, 53(8–10), 1427–1443. https://doi.org/10.1387/IJDB.072409JP
Perl, E., & Waxman, J. S. (2019). Reiterative Mechanisms of Retinoic Acid Signaling during Vertebrate Heart Development. Journal of Developmental Biology, 7(2). https://doi.org/10.3390/jdb7020011
Piersma, A. H., Hessel, E. v., & Staal, Y. C. (2017). Retinoic acid in developmental toxicology: Teratogen, morphogen and biomarker. Reproductive Toxicology, 72, 53–61. https://doi.org/10.1016/J.REPROTOX.2017.05.014
Plein, A., Fantin, A., & Ruhrberg, C. (2015). Neural crest cells in cardiovascular development. In Current Topics in Developmental Biology (1st ed., Vol. 111). Elsevier Inc. https://doi.org/10.1016/bs.ctdb.2014.11.006
Rochais, F., Mesbah, K., & Kelly, R. G. (2009). Signaling pathways controlling second heart field development. Circulation Research, 104(8), 933–942. https://doi.org/10.1161/CIRCRESAHA.109.194464
Ryckebusch, L., Wang, Z., Bertrand, N., Lin, S. C., Chi, X., Schwartz, R., Zaffran, S., & Niederreither, K. (2008). Retinoic acid deficiency alters second heart field formation. Proceedings of the National Academy of Sciences of the United States of America, 105(8), 2913–2918. https://doi.org/10.1073/PNAS.0712344105
Sirbu, I. O., Zhao, X., & Duester, G. (2008). Retinoic acid controls heart anteroposterior patterning by down-regulating Isl1 through the Fgf8 pathway. Developmental Dynamics : An Official Publication of the American Association of Anatomists, 237(6), 1627–1635. https://doi.org/10.1002/DVDY.21570
Sorrell, M. R. J., & Waxman, J. S. (2011). Restraint of Fgf8 signaling by retinoic acid signaling is required for proper heart and forelimb formation. Developmental Biology, 358(1), 44–55. https://doi.org/10.1016/J.YDBIO.2011.07.022
Stefanovic, S., Laforest, B., Desvignes, J. P., Lescroart, F., Argiro, L., Maurel-Zaffran, C., Salgado, D., Plaindoux, E., de Bono, C., Pazur, K., Théveniau-Ruissy, M., Béroud, C., Puceat, M., Gavalas, A., Kelly, R. G., & Zaffran, S. (2020). Hox-dependent coordination of mouse cardiac progenitor cell patterning and differentiation. ELife, 9, 1–32. https://doi.org/10.7554/ELIFE.55124
Stefanovic, S., & Zaffran, S. (2017a). Mechanisms of retinoic acid signaling during cardiogenesis. Mechanisms of Development, 143, 9–19. https://doi.org/10.1016/j.mod.2016.12.002
Stefanovic, S., & Zaffran, S. (2017b). Mechanisms of retinoic acid signaling during cardiogenesis. Mechanisms of Development, 143, 9–19. https://doi.org/10.1016/j.mod.2016.12.002
Tasaka, H., Takenaka, H., Okamoto, N., Onitsuka, T., Koga, Y., & Hamada, M. (1991). Abnormal development of cardiovascular systems in rat embryos treated with bisdiamine. Teratology, 43(3), 191–200. https://doi.org/10.1002/tera.1420430303
Tonk, E. C. M., & Pennings, J. L. A. (2015). An adverse outcome pathway framework for neural tube and axial defects mediated by modulation of retinoic acid homeostasis. Reproductive Toxicology, 55, 104–113. https://doi.org/10.1016/J.REPROTOX.2014.10.008
Vincent, S. D., & Buckingham, M. E. (2010). How to make a heart. The origin and regulation of cardiac progenitor cells. Current Topics in Developmental Biology, 90(C), 1–41. https://doi.org/10.1016/S0070-2153(10)90001-X
Wang, S., Huang, W., Castillo, H. A., Kane, M. A., Xavier-Neto, J., Trainor, P. A., & Moise, A. R. (2018). Alterations in retinoic acid signaling affect the development of the mouse coronary vasculature. Developmental Dynamics, 247(8), 976–991. https://doi.org/10.1002/dvdy.24639
Wang, S., & Moise, A. R. (2019). Recent insights on the role and regulation of retinoic acid signaling during epicardial development. Genesis, 57(7). https://doi.org/10.1002/dvg.23303
WILSON, J. G., & WARKANY, J. (1949). Aortic-arch and cardiac anomalies in the offspring of vitamin A deficient rats. The American Journal of Anatomy, 85(1), 113–155. https://doi.org/10.1002/AJA.1000850106
WILSON, J. G., & WARKANY, J. (1950). Cardiac and aortic arch anomalies in the offspring of vitamin A deficient rats correlated with similar human anomalies. Pediatrics, 5(4), 708–725. https://doi.org/10.1542/peds.5.4.708
Wu, H., Lee, S. H., Gao, J., Liu, X., & Iruela-Arispe, M. L. (1999). Inactivation of erythropoietin leads to defects in cardiac morphogenesis. Development, 126(16), 3597–3605. https://doi.org/10.1242/DEV.126.16.3597